# LGALS8
Organism: Homo sapiens
Protein name: Galectin-8

Receptors in cell-cell communication lists:
ITGA3 (Integrin alpha-3): listed by CellTalkDB, ConnectomeDB2025, LIANA consensus, LRdb; PMID 10852818
ALCAM (CD166 antigen): listed by ConnectomeDB2025; PMID 20876211
ITGA6 (Integrin alpha-6): listed by ConnectomeDB2025; inferred from the human pair; PMID 10852818
ITGB1 (Integrin beta-1): listed by ConnectomeDB2025; inferred from the human pair; PMID 10852818
LILRB4 (Leukocyte immunoglobulin-like receptor subfamily B member 4): listed by ConnectomeDB2025; PMID 38232701
PDPN (Podoplanin): listed by ConnectomeDB2025; PMID 19268462